Chorismate biosynthesis in Yersinia pseudotuberculosis serotype I (strain IP32953)

Class: Metabolic intermediate biosynthesis

Sub-pathway: chorismate from D-erythrose 4-phosphate and phosphoenolpyruvate
Step 2 of 7: 3-dehydroquinate synthase, gene aroB (YPTB3749), UniProt Q664M0, EC 4.2.3.4
  7-phospho-2-dehydro-3-deoxy-D-arabino-heptonate = 3-dehydroquinate + phosphate [RHEA:21968]
  Cofactors: Co(2+), Zn(2+), NAD(+)
  Location: Cytoplasm
  Function: Catalyzes the conversion of 3-deoxy-D-arabino-heptulosonate 7-phosphate (DAHP) to dehydroquinate (DHQ).
  Evidence for the pathway: by sequence model
Step 3 of 7: 3-dehydroquinate dehydratase, gene aroQ (YPTB3570), UniProt Q665E8, EC 4.2.1.10
  3-dehydroquinate = 3-dehydroshikimate + H2O [RHEA:21096]
  Evidence for the pathway: by sequence model
Step 4 of 7: Shikimate dehydrogenase (NADP(+)), gene aroE (YPTB3660), UniProt Q664V9, EC 1.1.1.25
  shikimate + NADP(+) = 3-dehydroshikimate + NADPH + H(+) [RHEA:17737]
  Function: Involved in the biosynthesis of the chorismate, which leads to the biosynthesis of aromatic amino acids. Catalyzes the reversible NADPH linked reduction of 3-dehydroshikimate (DHSA) to yield shikimate (SA).
  Evidence for the pathway: by sequence model
Step 5 of 7: Shikimate kinase 1, gene aroK (YPTB3750), UniProt Q664L9, EC 2.7.1.71
  shikimate + ATP = 3-phosphoshikimate + ADP + H(+) [RHEA:13121]
  Cofactors: Mg(2+)
  Location: Cytoplasm
  Evidence for the pathway: by sequence model
Step 5 of 7: Shikimate kinase 2, gene aroL (YPTB0911), UniProt Q66DY2, EC 2.7.1.71
  shikimate + ATP = 3-phosphoshikimate + ADP + H(+) [RHEA:13121]
  Cofactors: Mg(2+)
  Location: Cytoplasm
  Evidence for the pathway: by sequence model
Step 6 of 7: 3-phosphoshikimate 1-carboxyvinyltransferase, gene aroA (YPTB1415), UniProt Q66CI8, EC 2.5.1.19
  3-phosphoshikimate + phosphoenolpyruvate => 5-O-(1-carboxyvinyl)-3-phosphoshikimate + phosphate [RHEA:21256]
  Location: Cytoplasm
  Evidence for the pathway: by sequence model
Step 7 of 7: Chorismate synthase, gene aroC (YPTB2632), UniProt Q668V5, EC 4.2.3.5
  5-O-(1-carboxyvinyl)-3-phosphoshikimate = chorismate + phosphate [RHEA:21020]
  Cofactors: FMNH2
  Evidence for the pathway: by sequence model
